Bisphenol degradation in Streptomyces coelicolor A3(2)
Subsystem of Sco-GEM, a genome-scale metabolic model of Streptomyces coelicolor A3(2). It holds 2 reactions and 2 genes.
The model file names no subsystems; reactions are grouped by the subsystem or pathway that their identifiers have in BiGG, VMH, KEGG or MetaCyc, so a group may be only a fragment of its pathway.

1. S-1-(4-hydroxyphenyl)-ethanol dehydrogenase;cyclohexanol dehydrogenase
   S-1-(4-hydroxyphenyl)-ethanol + NAD+ -> H+ + 4-hydroxyacetophenone + NADH  (cytoplasm)
   Genes: G_SCO2490

2. 4-hydroxyacetophenone monooxygenase, EC 1.14.13.84
   Hydrogen-donor + 4-hydroxyacetophenone + O2 -> 4-hydroxyphenylacetate + Hydrogen-acceptor + H2O  (cytoplasm)
   Genes: G_SCO3172